MNXR105621: Y+LAT2 Utilized transport

Reaction: Na(+) [side 1] + glycine [side 1] + L-cysteine [side 2] = Na(+) [side 2] + glycine [side 2] + L-cysteine [side 1]
Mass and charge balanced. Transport between compartments.
Compounds:
- Na(+) (MNXM27; chebi:29101), Na, charge 1, SMILES [Na+]
- glycine (MNXM29; chebi:57305), C2H5NO2, charge 0, SMILES [NH3+]CC(=O)[O-]
- L-cysteine (MNXM738068; chebi:35235), C3H7NO2S, charge 0, SMILES [NH3+][C@@H](CS)C(=O)[O-]

The same reaction in each source database:
- BiGG r1679 (Y+LAT2 Utilized transport): Glycine [cytosol] + Sodium [cytosol] + L-Cysteine [extracellular] = L-Cysteine [cytosol] + Glycine [extracellular] + Sodium [extracellular]
- VMH r1679: Sodium [extracellular] + L-cysteine [cytosol] + Glycine [extracellular] => Sodium [cytosol] + L-cysteine [extracellular] + Glycine [cytosol]
